Organism: Aromatoleum aromaticum (strain DSM 19018 / LMG 30748 / EbN1) (Azoarcus sp. (strain EbN1))

Sub-pathway: L-tryptophan from chorismate
Step 2 of 5: Anthranilate phosphoribosyltransferase, gene trpD (AZOSEA23770), UniProt Q5P2G2, EC 2.4.2.18
  N-(5-phospho-beta-D-ribosyl)anthranilate + diphosphate = 5-phospho-alpha-D-ribose 1-diphosphate + anthranilate [RHEA:11768]
  Cofactors: Mg(2+)
  Evidence for the pathway: by sequence model
Step 4 of 5: Indole-3-glycerol phosphate synthase, gene trpC (AZOSEA23780), UniProt Q5P2G1, EC 4.1.1.48
  1-(2-carboxyphenylamino)-1-deoxy-D-ribulose 5-phosphate + H(+) = (1S,2R)-1-C-(indol-3-yl)glycerol 3-phosphate + CO2 + H2O [RHEA:23476]
  Evidence for the pathway: by sequence model
Step 5 of 5: Tryptophan synthase alpha chain, gene trpA (AZOSEA27000), UniProt Q5P1I9, EC 4.2.1.20
  (1S,2R)-1-C-(indol-3-yl)glycerol 3-phosphate + L-serine = D-glyceraldehyde 3-phosphate + L-tryptophan + H2O [RHEA:10532]
  Evidence for the pathway: by sequence model

Pathway: L-tryptophan biosynthesis (amino-acid biosynthesis) in Aromatoleum aromaticum (strain DSM 19018 / LMG 30748 / EbN1) (Azoarcus sp. (strain EbN1)).
